ASIL1 regulon
Arabidopsis thaliana, ATRM (Arabidopsis Transcriptional Regulatory Map)

Regulator gene: AT1G54060, 6B-interacting protein 1-like 1

Repressed targets (10):
- LEC1 (AT1G21970), Histone superfamily protein: PMID 19155348
- LEC2 (AT1G28300), AP2/B3-like transcriptional factor family protein: PMID 19155348
- CRC (AT1G69180), Plant-specific transcription factor YABBY family protein: PMID 19155348
- ABI4 (AT2G40220), Integrase-type DNA-binding superfamily protein: PMID 19155348
- ABI3 (AT3G24650), AP2/B3-like transcriptional factor family protein: PMID 19155348
- FUS3 (AT3G26790), AP2/B3-like transcriptional factor family protein: PMID 19155348
- OLEO4 (AT3G27660), oleosin 4: PMID 19155348
- OLEO1 (AT4G25140), oleosin 1: PMID 19155348
- OLEO2 (AT5G40420), oleosin 2: PMID 19155348
- OLEO3 (AT5G51210), oleosin3: PMID 19155348
